Reaction: 3 malonyl-CoA + Cinnamoyl diketide-NAC = 4 CO2 + pinocembrin chalcone + N-acetylcysteamine + 3 CoA
Not balanced or not checked.

The same reaction in each source database:
- SABIO-RK: 3 Malonyl-CoA + Cinnamoyl diketide-NAC = 3 Coenzyme A + 4 CO2 + 2',4',6'-Trihydroxychalcone + N-Acetylcysteamine

Names: chalcone synthase
EC numbers: 2.3.1.74 (chalcone synthase)
Source identifiers: SABIO-RK 8194
MetaNetX MNXR133753
